Participants:
- 2 x (4E,15E)-bilirubin IXalpha C8-beta-D-glucuronoside [mono(glucosyluronic acid)bilirubin(2−)]: CHEBI:57767; formula C39H42N4O12, charge -2; SMILES C=CC1=C(C)/C(=C\c2[nH]c(Cc3[nH]c(/C=C4/NC(=O)C(C)=C4C=C)c(C)c3CCC(=O)O[C@@H]3O[C@H](C(=O)[O-])[C@@H](O)[C@H](O)[C@H]3O)c(CCC(=O)[O-])c2C)NC1=O
- bilirubin IXalpha bis-beta-D-glucuronoside [bis(β-glucosyluronate)bilirubin]: CHEBI:58471; formula C45H50N4O18, charge -2; SMILES C=CC1=C(C)/C(=C\c2[nH]c(Cc3[nH]c(/C=C4/NC(=O)C(C)=C4C=C)c(C)c3CCC(=O)O[C@@H]3O[C@H](C(=O)[O-])[C@@H](O)[C@H](O)[C@H]3O)c(CCC(=O)O[C@@H]3O[C@H](C(=O)[O-])[C@@H](O)[C@H](O)[C@H]3O)c2C)NC1=O
- (4Z,15Z)-bilirubin IXalpha [bilirubin(2−)]: CHEBI:57977; formula C33H34N4O6, charge -2; SMILES C=CC1=C(C)/C(=C/c2[nH]c(Cc3[nH]c(/C=C4\NC(=O)C(C)=C4C=C)c(C)c3CCC(=O)[O-])c(CCC(=O)[O-])c2C)NC1=O
Reaction SMILES (left to right): C=CC1=C(C)/C(=C\C2=C(C)C(CCC(=O)[O-])=C(CC3=C(CCC(=O)O[C@@H]4O[C@H](C(=O)[O-])[C@@H](O)[C@H](O)[C@H]4O)C(C)=C(/C=C4/NC(=O)C(C)=C4C=C)N3)N2)NC1=O.C=CC1=C(C)/C(=C\C2=C(C)C(CCC(=O)[O-])=C(CC3=C(CCC(=O)O[C@@H]4O[C@H](C(=O)[O-])[C@@H](O)[C@H](O)[C@H]4O)C(C)=C(/C=C4/NC(=O)C(C)=C4C=C)N3)N2)NC1=O>>C=CC1=C(C)/C(=C\C2=C(C)C(CCC(=O)O[C@@H]3O[C@H](C(=O)[O-])[C@@H](O)[C@H](O)[C@H]3O)=C(CC3=C(CCC(=O)O[C@@H]4O[C@H](C(=O)[O-])[C@@H](O)[C@H](O)[C@H]4O)C(C)=C(/C=C4/NC(=O)C(C)=C4C=C)N3)N2)NC1=O.C=CC1=C(C)/C(=C/C2=C(C)C(CCC(=O)[O-])=C(CC3=C(CCC(=O)[O-])C(C)=C(/C=C4\NC(=O)C(C)=C4C=C)N3)N2)NC1=O
Status: approved, chemically balanced.

Literature: PMID:7056852

These participants make up RHEA:16885: 2 (4E,15E)-bilirubin IXalpha C8-beta-D-glucuronoside = bilirubin IXalpha bis-beta-D-glucuronoside + (4Z,15Z)-bilirubin IXalpha
Gene Ontology function: GO:0047278 bilirubin-glucuronoside glucuronosyltransferase activity
Cross-references: KEGG R00062
Comment: According to PMID:7056852, this reaction occurs spontaneously.
